Adenosine receptor A2b (gene ADORA2B, UniProt Q1LZD0, BMDBP02089)

Organism: Bos taurus
Type: enzyme
General function: Involved in adenosine receptor activity, G-protein coupled
Specific function: Receptor for adenosine. The activity of this receptor is mediated by G proteins which activate adenylyl cyclase (By similarity).

Associated metabolites:
Adenosine

Pathways:
Intracellular Signalling Through Adenosine Receptor A2a and Adenosine (SMP0108174); Intracellular Signalling Through Adenosine Receptor A2b and Adenosine (SMP0108178)